komodoquinone B biosynthetic gene cluster from Streptomyces erythrochromogenes (MIBiG BGC0001851)

Organism: Streptomyces erythrochromogenes (NCBI taxon 285574)
Biosynthetic class: PKS, Type II aromatic (ketide length 20; cyclases eamE, eamH, eamW)
Locus: NZ_JNZG01000006.1, positions 186424-230323. Evidence linking the locus to the compound: Enzymatic assays
Annotation: completeness complete, quality questionable.

Compounds
- komodoquinone B: C19H16O7, 356.3300 Da; class Cyclic polyketide; SMILES C[C@]1(C[C@@H](C2=C(C3=C(C(=C2C1)O)C(=O)C4=C(C3=O)C(=CC=C4)O)O)O)O; bioactivity: cytotoxic; structure evidence: NMR [doi:10.1021/acschembio.9b00238]; database ids chemspider:8196720, npatlas:NPA019430

Genes, in cluster order
- eamQ (IO28_RS0104710, WP_245240007.1; 337 aa, - strand): 3-ketoreductase. predicted role: biosynthetic, additional
- eamZ (IO28_RS0104715, WP_031146979.1; 369 aa, - strand): aminotransferase. predicted role: biosynthetic, additional; domains DegT_DnrJ_EryC1; EC 2.6.1.-
- eamX2 (IO28_RS0104720, WP_031146981.1; 236 aa, - strand): aminomethylase. predicted role: biosynthetic, additional; EC 2.1.-.-
- eamW (IO28_RS0104725, WP_031146983.1; 259 aa, - strand): 2nd and 3rd ring cyclase. EC 3.5.-.-
- eamV (IO28_RS0104730, WP_031146985.1; 145 aa, + strand): unknown
- eamM (IO28_RS0104735, WP_245240009.1; 315 aa, + strand): 4-ketoreductase. predicted role: biosynthetic, additional; domains RmlD_sub_bind
- eam3 (IO28_RS0104740, WP_031146990.1; 85 aa, + strand): acyl carrier protein. predicted role: biosynthetic, additional; domain order PP-binding
- eamX (IO28_RS0104745, WP_031146991.1; 239 aa, - strand): aminomethylase. predicted role: biosynthetic, additional; EC 2.1.1.-
- eamV2 (IO28_RS0104750, WP_051892704.1; 398 aa, + strand): unknown. EC 1.14.13.-
- eamG2 (IO28_RS0104755, WP_031146993.1; 405 aa, + strand): 3-methyltransferase. EC 2.1.1.-
- eamGT1 (IO28_RS0104760, WP_031146995.1; 457 aa, + strand): glycosyltransferase. predicted role: biosynthetic; domains MGT
- eamOx (IO28_RS0104765, WP_031146996.1; 539 aa, + strand): oxidase. predicted role: biosynthetic, additional
- eamGT2 (IO28_RS0104770, WP_031146998.1; 372 aa, - strand): glycosyltransferase. predicted role: biosynthetic; domains MGT
- eamR (IO28_RS0104775, WP_031147000.1; 256 aa, + strand): 4,6-dehydratase. predicted role: biosynthetic, additional; domains RmlD_sub_bind
- eamR1 (IO28_RS0104780, WP_031147003.1; 401 aa, + strand): regulator. predicted role: biosynthetic; domains CaiA, Acyl-CoA_dh_N, Acyl-CoA_dh_M, Acyl-CoA_dh_1; EC 1.-.-.-
- eamK (IO28_RS0104785, WP_245240010.1; 368 aa, + strand): 10-decarboxylase. predicted role: biosynthetic, additional
- eamC (IO28_RS0104790, WP_031147007.1; 297 aa, + strand): 15-methylesterase. predicted role: biosynthetic, additional; domains PF00561, Abhydrolase_6
- eamV3 (IO28_RS0104795, WP_031147009.1; 206 aa, - strand): unknown
- eamH (IO28_RS0104800, WP_031147011.1; 144 aa, - strand): 4th ring cyclase. predicted role: biosynthetic, additional; domains PF07366
- eamB (IO28_RS0104805, WP_031147013.1; 116 aa, + strand): monooxygenase
- eam1 (IO28_RS0104810, WP_031147015.1; 426 aa, + strand): ketosynthase α-subunit. predicted role: biosynthetic; domain order PKS_KS(Iterative-KS); EC 2.3.1.-
- eam2 (IO28_RS0104815, WP_031147017.1; 406 aa, + strand): ketosynthase β-subunit. predicted role: biosynthetic; domain order PKS_KS(Iterative-KS)
- eamA (IO28_RS0104820, WP_031147019.1; 261 aa, + strand): 9-ketoreductase. predicted role: biosynthetic, additional; domain order PKS_KR
- eamE (IO28_RS0104825, WP_031147021.1; 317 aa, + strand): aromatase. predicted role: biosynthetic, additional; domain order Polyketide_cyc2 - Polyketide_cyc2
- eamGT3 (IO28_RS0104830, WP_031147023.1; 438 aa, + strand): glycosyltransferase. predicted role: biosynthetic; domains MGT
- eamU (IO28_RS0104835, WP_051892705.1; 263 aa, + strand): 7-ketoreductase. predicted role: biosynthetic, additional; domain order PKS_KR; EC 1.-.-.-
- eamN (IO28_RS0104840, WP_031147027.1; 428 aa, + strand): P450-like. predicted role: biosynthetic, additional; domains p450
- eamT1 (IO28_RS0104845, WP_245240025.1; 294 aa, + strand): ABC transporter. predicted role: transport
- eamT2 (IO28_RS0104850, WP_030957368.1; 284 aa, + strand): ABC transporter. predicted role: transport
- eamR2 (IO28_RS40515, WP_037631637.1; 74 aa, + strand): regulator
- eamGT4 (IO28_RS0104860, WP_031147034.1; 428 aa, - strand): glycosyltransferase. predicted role: biosynthetic; domains MGT
- eamE (IO28_RS0104865, WP_031147036.1; 535 aa, + strand): 11-hydroxylase. predicted role: biosynthetic, additional
- eamF (IO28_RS0104870, WP_031147038.1; 264 aa, + strand): 2-oxoglutarate and non-heme iron family. predicted role: biosynthetic, additional; domains PhyH
- eamN2 (IO28_RS0104875, WP_051892707.1; 387 aa, + strand): cytochrome P450-like. predicted role: biosynthetic, additional; domains p450
- eamGT5 (IO28_RS0104880, WP_031147042.1; 427 aa, + strand): glycosyltransferase. predicted role: biosynthetic; domains MGT
- IO28_RS0104885 (WP_031147044.1; 269 aa, + strand): unknown
- IO28_RS0104890 (WP_051892708.1; 414 aa, + strand): unknown
- eamG (IO28_RS0104895, WP_031147048.1; 286 aa, - strand): 15- methyltransferase. predicted role: biosynthetic, additional; domains PCMT; EC 2.1.1.-
- eamI (IO28_RS0104900, WP_158714712.1; 202 aa, + strand): 3,5-epimerase. predicted role: biosynthetic, additional; domains dTDP_sugar_isom; EC 5.1.3.13
- eamJ (IO28_RS0104905, WP_209441455.1; 490 aa, - strand): 2,3-dehydratase
- eamR3 (IO28_RS0104910, WP_266496847.1; 642 aa, + strand): SARP family regulator. predicted role: regulatory

References: PMID 30995392, doi:10.1021/acschembio.9b00238, doi:10.1021/np030212k